# papilin
KEGG ortholog K23624
Symbol: PAPLN

Genes in model organisms:
* Homo sapiens (human): PAPLN
* Mus musculus (house mouse): Papln
* Drosophila melanogaster (fruit fly): Ppn
* Caenorhabditis elegans (nematode): mig-6
* Rattus norvegicus (rat): Papln
